Pathway figure: TRAIL and DR5 agonist antibodies increase PD-L1 expression
Paper: The Role of TRAIL in Apoptosis and Immunosurveillance in Cancer. Julio M. Pimentel, et al. Cancers (Basel). 2023 May;15(10). PMC10216286, F3
Possible Homo sapiens genes, matched automatically to the figure's text: TNFSF10, TNFRSF10B, EPHB2, MAPK1, MAPK3, MIR429, STAT3, ROCK1, CD274, ITK, SLC22A3

Caption: TRAIL and DR5 agonist antibodies increase PD-L1 expression. TRAIL can induce PD-L1 expression by activating the ERK and STAT3 pathways or inhibiting miR-429. DR5 agonist antibodies can induce PD-L1 expression by activating ROCK1. Induction of PD-L1 then results in EMT, cell survival, immune evasion, and resistance to TRAIL
